Autophagy: A Crucial Moderator of Redox Balance, Inflammation, and Apoptosis in Lung Disease
Autophagy: A Crucial Moderator of Redox Balance, Inflammation, and Apoptosis in Lung Disease. Kiichi Nakahira, et al. Antioxid Redox Signal. 2014 Jan 20;20(3):474-494. PMC3894710, FIG. 2.

Molecular regulation of autophagy. Autophagy responds to negative regulation by growth factor stimuli (e.g., insulin) that regulate the class I phosphatidylinositol-3-kinase (PI3K/AKT) pathway, which upregulates the mechanistic target of rapamycin (mTOR) pathway. mTOR resides in a macromolecular complex (mTOR complex 1 [mTORC1]) This multiprotein complex is activated by nutrient-associated signals including amino acids and growth factors, and it negatively regulates autophagy by interacting with the ULK1 complex. Autophagy also responds to regulation by depletion of cellular energy charge through the increased activity of the 5’ adenosine monophosphate (AMP)-activated protein kinase (AMPK). In response to elevated AMP levels, AMPK inactivates mTORC1. The macrolide antibiotic rapamycin also stimulates autophagy by inactivating mTORC1. The initiation of autophagosome formation is also regulated by the autophagy protein Beclin 1 (Atg6). Beclin 1 associates with a macromolecular complex that includes hVps34, a class III phosphatidylinositol-3 kinase (PI3KC3), p150, and ATG14L. The basic sequence of steps of autophagy include (i) initiation and autophagosomal nucleation (formation of the phagophore), (ii) elongation of the nascent autophagosomal membrane, (iii) maturation of the double-membraned autophagosomal structure with cargo assimilation, and (iv) autophagosome-lysosome fusion. Autophagosome elongation requires two ubiquitin (Ub)-like conjugation systems, the ATG5-12 conjugation system and the ATG8 (LC3) conjugation system. Autophagy protein LC3-II remains associated with the maturing autophagosome. To see this illustration in color, the reader is referred to the web version of this article at www.liebertpub.com/ars

Candidate Homo sapiens genes, from OCR of the figure and alias matching: ATG14, ULK1, MTOR
